Carbofuran
Musca domestica, Comparative Toxicogenomics Database, MeSH D002235

Carbofuran results in decreased activity of protein:
- ACHE (PMID 27988393)

Interactions in context:
- Carbofuran promotes the reaction [Malathion results in decreased activity of ACHE protein] (PMID 27988393)
- Carbofuran promotes the reaction [profenofos results in decreased activity of ACHE protein] (PMID 27988393)
- Carbofuran promotes the reaction [triazophos results in decreased activity of ACHE protein] (PMID 27988393)
- Malathion promotes the reaction [Carbofuran results in decreased activity of ACHE protein] (PMID 27988393)
- profenofos promotes the reaction [Carbofuran results in decreased activity of ACHE protein] (PMID 27988393)
- triazophos promotes the reaction [Carbofuran results in decreased activity of ACHE protein] (PMID 27988393)
